Pathway figure: De novo synthesis of DPPC by the CDP-choline pathway
Paper: Lethal H1N1 influenza A virus infection alters the murine alveolar type II cell surfactant lipidome. Parker S. Woods, et al. Am J Physiol Lung Cell Mol Physiol. 2016 Dec 1;311(6):L1160-L1169. PMC5206402, F4

Caption: De novo synthesis of DPPC by the CDP-choline pathway. DPPC (16:0/16:0) is synthesized via the CDP-choline (Kennedy) pathway. In this pathway, CTP-phosphocholine cytidylyltransferase-α (CCT-α) makes the liponucleotide cytidine 5′-diphosphate-choline (CDP-choline) from choline phosphate (choline-P) and cytidine 5′-triphosphate (CTP). This reaction, which is rate-limiting for DPPC synthesis, also generates inorganic pyrophosphate (PPi). 1,2-Diacylglycerol [DAG (16:0/16:0)] is synthesized from glycerol-3-phosphate (glycerol-3-P) by sequential acylation. Glycerol-3-P is first palmitoylated at the sn-1 position to form lysophosphatidic acid [LPA (16:0)] by acyl-CoA:glucose-3-P acyltransferase (GPAT). Acyl-CoA:LPA acyltransferase (LPAT) then catalyzes a second palmitoylation of LPA at the sn-2 position to generate phosphatidic acid [PA (16:0/16:0)]. Both reactions also yield CoA (not shown). Dephosphorylation of PA by PA phosphatase (PAP) generates DAG (16:0/16:0). The final reaction of CDP-choline with DAG (16:0/16:0) to yield DPPC (16:0/16:0), glycerol (not shown), and cytidine 5′-monophosphate (CMP; not shown) is catalyzed by choline phosphotransferase (CPT). Enzymes are shown in bold font. Gray circles, phosphate moiety.
